Automatic matches of the figure's words to Homo sapiens gene names (unchecked): NOD1, TRAF3, STAT3, IRF7
Automatic matches of the figure's words to Mus musculus gene names (unchecked): ckr, Nod1, Traf3, Stat3, Irf7

Caption: Involvement of NOD1 in acute pancreatitis. Excessive drinking of alcohol and intake of high fat foods cause cholecystokinin receptor (CCKR) signaling pathways to induce intra-acinar activation of trypsinogen. Nucleotide-binding oligomerization domain 1 (NOD1) expressed in pancreatic acinar cells detects peptidoglycan (PGN) derived from intestinal microflora translocated into the pancreas. CCKR-mediated signaling pathway causes nuclear translocation of nuclear factor-κB (NF-κB) subunits through the interaction between protein kinase C (PKC) and TGF-β-activated kinase 1 (TAK1). NOD1-mediated signaling pathway causes nuclear translocation of NF-κB subunits through the interaction between receptor interacting protein 2 (RIP2) and TAK1. Synergistic activation of NF-κB is achieved by simultaneous activation of CCKR and NOD1. Sensing of PGN by NOD1 causes nuclear translocation of interferon regulatory factor 7 (IRF7) through activation of TNF receptor associated factor 3 (TRAF3) to induce production of IFN-β. Production of IFN-β induced by NOD1 activation acts together with CCKR activation to induce optimal activation of signal transduction and activator of transcription 3 (Stat3). Simultaneous activation of NOD1 and CCKR leads to a robust production of C-C motif chemokine ligand 2 (CCL2) by pancreatic acinar cells through activation of NF-κB and Stat3, which mediates migration of inflammatory myeloid cells into the pancreas.
Paper: Nucleotide-binding oligomerization domain 1 and gastrointestinal disorders. Tomohiro WATANABE, et al. Proc Jpn Acad Ser B Phys Biol Sci. 2017 Oct 11;93(8):578-599. PMC5743859, F4
Pathway figure: Nucleotide-binding oligomerization domain 1 and gastrointestinal disorders
